Iron
Caenorhabditis elegans, Comparative Toxicogenomics Database, MeSH D007501

Iron results in increased activity of promoter:
- cyp-34A9, cyp-35A2, daf-16, gpx-5, gpx-6, hsp-16.1, hsp-16.2, hsp-3, hsp-6, mtl-2, sod-4 (PMID 22037694)

Iron results in decreased activity of promoter:
- ctl-2, gst-1, hsf-1 (PMID 22037694)

Iron results in increased expression of mRNA:
- ftn-1 (PMID 17175555)

Effects on cell and tissue processes:
- ACS-17 protein affects the reaction [[Copper Sulfate affects iron ion homeostasis] which results in increased abundance of Iron], in Body Regions (PMID 39753188)
- [Copper Sulfate affects iron ion homeostasis] which results in increased abundance of Iron, in Body Regions (PMID 39753188)
- ferrostatin-1 inhibits the reaction [[Copper Sulfate affects iron ion homeostasis] which results in increased abundance of Iron], in Body Regions (PMID 39753188)
- FTN-1 protein affects the reaction [[Copper Sulfate affects iron ion homeostasis] which results in increased abundance of Iron], in Body Regions (PMID 39753188)
- GPX-1 protein affects the reaction [[Copper Sulfate affects iron ion homeostasis] which results in increased abundance of Iron], in Body Regions (PMID 39753188)
- ferrostatin-1 inhibits the reaction [[ferrous sulfate results in increased abundance of Iron] which results in increased positive regulation of ferroptosis], in Dopaminergic Neurons (PMID 38754108)
- [ferrous sulfate results in increased abundance of Iron] which results in increased positive regulation of ferroptosis, in Dopaminergic Neurons (PMID 38754108)
